an N-(2-hydroxyacyl)-sphinganine (cpd41181) in ModelSEED biochemistry

formula C20H41NO4R, charge 1; SMILES *C(=O)C(O)[NH2+][C@@H](CO)[C@H](O)CCCCCCCCCCCCCCC

Synonyms: N-(2-hydroxyacyl)dihydrosphingosine

ChEBI 83247

Formed in:
- NADPH + O2 + 2 H+ + an N-(1,2-saturated acyl)sphinganine <=> H2O + NADP + an N-(2-hydroxyacyl)-sphinganine (rxn53192)
Consumed in:
- UDP-D-galactopyranose + an N-(2-hydroxyacyl)-sphinganine <=> UDP + H+ + an N-(2-hydroxyacyl)-beta-D-galactosyl-sphinganine (rxn51988)